Organism: Streptococcus pyogenes serotype M12 (strain MGAS2096)

Sub-pathway: (S)-lactate from pyruvate
Step 1 of 1: L-lactate dehydrogenase, gene ldh (MGAS2096_Spy0947), UniProt Q1JBQ9, EC 1.1.1.27
  (S)-lactate + NAD(+) = pyruvate + NADH + H(+) [RHEA:23444]
  Regulation: Allosterically activated by fructose 1,6-bisphosphate (FBP).
  Location: Cytoplasm
  Evidence for the pathway: by sequence model

Pathway: pyruvate fermentation to lactate (fermentation) in Streptococcus pyogenes serotype M12 (strain MGAS2096).
